yafP, GNAT family putative N-acetyltransferase (Escherichia coli K-12)

Lipid-related gene in the LIPID MAPS Proteome Database (LMP007716). Gene ID 944912. UniProt Q47158.

Synonyms: ECK0235; JW0224
Summary: LexA regulon. dinB-yafNOP operon. [More information is available at EcoGene: EG13153]. Polar dinB mutations affecting the dinB-yafN-yafO-yafP operon reduce spontaneous mutagenesis . [More information is available at EcoCyc: G6118].
Induction: By SOS response. A member of the dinB-yafNOP operon. {ECO:0000269 PubMed:12813093}.
Similarity: Belongs to the acetyltransferase family. {ECO:0000305}.
Similarity: Contains 1 N-acetyltransferase domain. {ECO:0000255 PROSITE-ProRule:PRU00532}.
Domains: Acyl-CoA N-acyltransferase; GNAT domain